MNXR111837: carboxyphosphamide:NAD+ oxidoreductase

Reaction: NADH (MNXM10) + H(+) (MNXM1) + Carboxyphosphamide (MNXM5656) = Aldophosphamide (MNXM2968) + NAD(+) (MNXM8) + H2O (WATER)
Mass and charge balanced.
Compounds:
- NADH (MNXM10; chebi:57945), C21H27N7O14P2, charge -2, SMILES NC(=O)C1=CN([C@@H]2O[C@H](COP(=O)([O-])OP(=O)([O-])OC[C@H]3O[C@@H](N4C=NC5=C4N=CN=C5N)[C@H](O)[C@@H]3O)[C@@H](O)[C@H]2O)C=CC1
- H(+) (MNXM1; mnx:PROTON), H, charge 1, SMILES [H+]
- Carboxyphosphamide (MNXM5656; chebi:3410), C7H15Cl2N2O4P, charge 0, SMILES NP(=O)(OCCC(=O)O)N(CCCl)CCCl
- Aldophosphamide (MNXM2968; chebi:2560), C7H15Cl2N2O3P, charge 0, SMILES NP(=O)(OCCC=O)N(CCCl)CCCl
- NAD(+) (MNXM8; chebi:57540), C21H26N7O14P2, charge -1, SMILES NC(=O)C1=CC=C[N+]([C@@H]2O[C@H](COP(=O)([O-])OP(=O)([O-])OC[C@H]3O[C@@H](N4C=NC5=C4N=CN=C5N)[C@H](O)[C@@H]3O)[C@@H](O)[C@H]2O)=C1
- H2O (WATER; mnx:WATER), H2O, charge 0, SMILES [H]O[H]
EC numbers: 1.2.1.5 (aldehyde dehydrogenase [NAD(P)(+)])

The same reaction in each source database:
- KEGG R08282 (carboxyphosphamide:NAD+ oxidoreductase): Aldophosphamide + NAD+ + H2O <=> Carboxyphosphamide + NADH + H+
- ModelSEED rxn11810 (carboxyphosphamide:NAD+ oxidoreductase; R08282): H2O + NAD + Aldophosphamide = NADH + 2 H+ + Carboxyphosphamide
